# mitogen-activated protein kinase kinase kinase MLK4
KEGG ortholog K17534
Symbol: MLK4, KIAA1804
EC: 2.7.11.25

Pathways:
- MAPK signaling pathway (map04010)

Functional classification:
- KEGG Orthology (KO) > Brite Hierarchies > Protein families: metabolism > Protein kinases
- Enzymes > 2. Transferases > 2.7  Transferring phosphorus-containing groups > 2.7.11  Protein-serine/threonine kinases > 2.7.11.25  mitogen-activated protein kinase kinase kinase
- Protein kinases > Serine/threonine kinases: TKL group > MLK family

Genes in model organisms:
- Homo sapiens (human): MAP3K21
- Mus musculus (house mouse): Map3k21
- Rattus norvegicus (rat): Map3k21
- Danio rerio (zebrafish): map3k21

References:
- Seit-Nebi A et al. MLK4 has negative effect on TLR4 signaling. Cell Mol Immunol 9:27-33 (2012) doi:10.1038/cmi.2011.15
